# Chlophedianol hydrochloride (USAN)
KEGG drug D01389
Also called: Clofedanol hydrochloride (JP19); Coldrin (TN)

## Properties
- Formula: C17H20ClNO. HCl
- Exact mass: 325.1000
- Mol weight: 326.26

## Efficacy
- Antitussive

## Classification
- Anatomical Therapeutic Chemical (ATC) classification > R RESPIRATORY SYSTEM > R05 COUGH AND COLD PREPARATIONS > R05D COUGH SUPPRESSANTS, EXCL. COMBINATIONS WITH EXPECTORANTS > R05DB Other cough suppressants > R05DB10 Clofedanol
- Therapeutic category of drugs in Japan > 2  Agents affecting individual organs > 22  Respiratory organ agents > 222  Antitussives > 2229  Others
- Drugs listed in the Japanese Pharmacopoeia > Chemicals
- Rx-to-OTC switch list in the USA [br08315.html]

## Comment
- Therapeutic category: 2229
- ATC code: R05DB10
- Chemical structure group: DG01087
- Product (DG01087): D01389<JP>

## Cross-references
- CAS: 511-13-7
- PubChem: 7848452
- ChEBI: 31392
- LigandBox: D01389
- J-GLOBAL: J2.168.720K
